Illustration of the Hippo pathway and its regulation in mammalian cells
Hippo Signaling Pathway as a Central Mediator of Receptors Tyrosine Kinases (RTKs) in Tumorigenesis. Taha Azad, et al. Cancers (Basel). 2020 Aug;12(8):2042. PMC7463967, F1

Illustration of the Hippo pathway and its regulation in mammalian cells. Yes-associated protein (YAP) and TAZ complex with TEAD can activate several cellular functions in the nucleus. The Hippo pathway function is to prevent YAP/TAZ activity by phosphorylating them, which causes their cytoplasmic retention, by 14–3–3 proteins, or their ubiquitination, by the Skp, Cullin, F-box (SCF) complex. The regulation of the Hippo pathway by upstream membrane receptors is not a comprehensively studied topic.

Automatic matches of the figure's words to Homo sapiens gene names (unchecked): EGFR, LPA, MST1, LATS1, LATS2, SAV1
